An enzyme

Reaction:
a very-long-chain acyl-CoA + malonyl-CoA = a very-long-chain 3-oxoacyl-CoA + CO2 + CoA

Reactions in KEGG:
Hexadecanoyl-[acp] + Malonyl-[acyl-carrier protein] <=> 3-Oxostearoyl-[acp] + Acyl-carrier protein + CO2 (R07762)
Malonyl-CoA + Palmitoyl-CoA <=> 3-Oxostearoyl-CoA + CoA + CO2 (R07758)
Malonyl-CoA + Acyl-CoA <=> 3-Oxoacyl-CoA + CoA + CO2 (R09419)
Very-long-chain acyl-CoA + Malonyl-CoA <=> Very-long-chain 3-oxoacyl-CoA + CO2 + CoA (R10825)

Substrates:
very-long-chain acyl-CoA; malonyl-CoA

Products:
very-long-chain 3-oxoacyl-CoA; CO2; CoA

Pathways:
Fatty acid elongation (map00062)
Biosynthesis of unsaturated fatty acids (map01040)
Metabolic pathways (map01100)
Biosynthesis of secondary metabolites (map01110)

Name of this enzyme: very-long-chain 3-oxoacyl-CoA synthase
EC 2.3.1.199
Class: Transferases > Acyltransferases > Transferring groups other than aminoacyl groups
Systematic name: malonyl-CoA:very-long-chain acyl-CoA malonyltransferase (decarboxylating and thioester-hydrolysing)
Also called: very-long-chain 3-ketoacyl-CoA synthase; very-long-chain beta-ketoacyl-CoA synthase; condensing enzyme (ambiguous); CUT1 (gene name); CER6 (gene name); FAE1 (gene name); KCS (gene name); ELO (gene name)

Comment:
This is the first component of the elongase, a microsomal protein complex responsible for extending palmitoyl-CoA and stearoyl-CoA (and modified forms thereof) to very-long-chain acyl CoAs. Multiple forms exist with differing preferences for the substrate, and thus the specific form expressed determines the local composition of very-long-chain fatty acids [6,7]. For example, the FAE1 form from the plant Arabidopsis thaliana accepts only 16 and 18 carbon substrates, with oleoyl-CoA (18:1) being the preferred substrate [5], while CER6 from the same plant prefers substrates with chain length of C22 to C32 [4,8]. cf. EC 1.1.1.330, very-long-chain 3-oxoacyl-CoA reductase, EC 4.2.1.134, very-long-chain (3R)-3-hydroxyacyl-[acyl-carrier protein] dehydratase, and EC 1.3.1.93, very-long-chain enoyl-CoA reductase

Orthologs:
3-ketoacyl-CoA synthase (KCS, K15397): Arabidopsis KCS1, KCS2, KCS3, KCS4, KCS5, KCS6, KCS7, KCS8, KCS9, KCS10, KCS11, KCS12, KCS13, KCS14, KCS15, KCS16, KCS17, KCS18, KCS19, KCS20, KCS21
elongation of very long chain fatty acids protein 2 (ELOVL2, K10205): human ELOVL2
fatty acid elongase 2 (ELO2, K10245): budding yeast ELO2, ELO1
elongation of very long chain fatty acids protein 5 (ELOVL5, K10244): human ELOVL5
elongation of very long chain fatty acids protein 4 (ELOVL4, K10249): human ELOVL4
fatty acid elongase 3 (ELO3, K10246): budding yeast ELO3
elongation of very long chain fatty acids protein 1 (ELOVL1, K10247): human ELOVL1
elongation of very long chain fatty acids protein 6 (ELOVL6, K10203): human ELOVL6
elongation of very long chain fatty acids protein 7 (ELOVL7, K10250): human ELOVL7
elongation of very long chain fatty acids protein 3 (ELOVL3, K10248): human ELOVL3

History:
EC 2.3.1.199 created 2012

References:
Toke DA and Martin CE. Isolation and characterization of a gene affecting fatty acid elongation in Saccharomyces cerevisiae. J Biol Chem 271:18413-22 (1996) PMID:8702485
Oh CS et al. ELO2 and ELO3, homologues of the Saccharomyces cerevisiae ELO1 gene, function in fatty acid elongation and are required for sphingolipid formation. J Biol Chem 272:17376-84 (1997) PMID:9211877
Dittrich F et al. Fatty acid elongation in yeast--biochemical characteristics of the enzyme system  and isolation of elongation-defective mutants. Eur J Biochem 252:477-85 (1998) PMID:9546663
Millar AA et al. CUT1, an Arabidopsis gene required for cuticular wax biosynthesis and pollen fertility, encodes a very-long-chain fatty acid condensing enzyme. Plant Cell 11:825-38 (1999) PMID:10330468
Ghanevati M and Jaworski JG. Engineering and mechanistic studies of the Arabidopsis FAE1 beta-ketoacyl-CoA synthase, FAE1 KCS. Eur J Biochem 269:3531-9 (2002) PMID:12135493
Blacklock BJ and Jaworski JG. Substrate specificity of Arabidopsis 3-ketoacyl-CoA synthases. Biochem Biophys Res Commun 346:583-90 (2006) PMID:16765910
Denic V and Weissman JS. A molecular caliper mechanism for determining very long-chain fatty acid length. Cell 130:663-77 (2007) PMID:17719544
Tresch S et al. Inhibition of saturated very-long-chain fatty acid biosynthesis by mefluidide and perfluidone, selective inhibitors of 3-ketoacyl-CoA synthases. Phytochemistry 76:162-71 (2012) PMID:22284369
